Heme
Homo sapiens, Comparative Toxicogenomics Database, MeSH D006418

Heme results in increased expression of mRNA:
- ABCB6 (PMID 17006453)
- AMBP (PMID 22096585)
- F3 (PMID 18983524)
- HMOX1 (PMID 10874044)

Heme analog results in increased secretion of protein:
- CCL3, IL1B, LYZ, TNF (PMID 23355332)

Heme results in increased expression of protein:
- ABCB6 (PMID 17006453)
- HMOX1 (PMID 19952508)

Heme analog affects the localization of protein:
- NFKB1, RELA (PMID 23355332)

Heme results in decreased expression of protein:
- ALAS1 (PMID 21659532)

Heme binds to protein:
- ALB (PMID 16336266)

Heme analog results in increased expression of protein:
- HMOX1 (PMID 32671443)

Heme results in decreased expression of mRNA:
- HMOX1 (PMID 9224953)

Interactions in context:
- MG 262 inhibits the reaction [Heme results in decreased expression of ALAS1 protein] (PMID 21659532)
- Protease Inhibitors inhibits the reaction [Heme results in decreased expression of ALAS1 protein] (PMID 21659532)
- succinylacetone inhibits the reaction [Heme results in decreased expression of ALAS1 protein] (PMID 21659532)
- abacavir inhibits the reaction [Heme binds to ALB protein] (PMID 16336266)
- Heme inhibits the reaction [abacavir binds to ALB protein] (PMID 16336266)
- APP protein modified form binds to Heme (PMID 25211009)
- [Hydrogen Peroxide co-treated with Sodium Nitrite] promotes the reaction [APP protein modified form binds to Heme] (PMID 25211009)
- Hydrogen Peroxide promotes the reaction [APP protein modified form binds to Heme] (PMID 25211009)
- ATP7B gene mutant form promotes the reaction [Copper results in decreased abundance of Heme] (PMID 19888908)
- CPOX protein results in increased chemical synthesis of Heme (PMID 11248690)
- [CYB5A protein co-treated with Heme] promotes the reaction [[CYP3A4 protein co-treated with POR protein co-treated with NADP] results in increased chemical synthesis of 12-hydroxyellipticine] (PMID 22390216)
- [CYB5A protein co-treated with Heme] promotes the reaction [[CYP3A4 protein co-treated with POR protein co-treated with NADP] results in increased chemical synthesis of 13-hydroxyellipticine] (PMID 22390216)
- DGCR8 protein binds to Heme (PMID 21454614)
- DGCR8 protein mutant form binds to Heme (PMID 21454614)
- Curcumin inhibits the reaction [Heme results in increased expression of F3 mRNA] (PMID 18983524)
- Heme results in increased expression of and results in increased activity of F3 protein (PMID 18983524)
- Sulfasalazine inhibits the reaction [Heme results in increased expression of F3 mRNA] (PMID 18983524)
- Polysorbates inhibits the reaction [Heme binds to GUCY1B1 protein] (PMID 22171090)
- HMOX1 protein results in decreased abundance of Heme (PMID 18178725)
- HMOX1 protein results in increased degradation of Heme (PMID 19136476)
- [HMOX1 protein results in increased degradation of Heme] which results in increased abundance of Iron (PMID 19136476)
- NFE2L2 mutant form inhibits the reaction [Heme results in increased expression of HMOX1 mRNA] (PMID 10874044)
- SLC46A1 protein promotes the reaction [Heme results in increased expression of HMOX1 mRNA] (PMID 17156779)
- Heme inhibits the reaction [[IL1B protein co-treated with TNF protein co-treated with IFNG protein] results in increased activity of NOS2 protein] (PMID 11076874)
- Heme inhibits the reaction [[IL1B protein co-treated with TNF protein co-treated with IFNG protein] results in increased expression of NOS2 mRNA] (PMID 11076874)
- Heme inhibits the reaction [[IL1B protein co-treated with TNF protein co-treated with IFNG protein] results in increased expression of NOS2 protein] (PMID 11076874)
- tin protoporphyrin IX inhibits the reaction [Heme inhibits the reaction [[IL1B protein co-treated with TNF protein co-treated with IFNG protein] results in increased activity of NOS2 protein]] (PMID 11076874)
- SB 203580 inhibits the reaction [Heme analog results in increased secretion of LYZ protein] (PMID 23355332)
- MT1A protein results in decreased susceptibility to Heme (PMID 11878821)
- Heme analog results in increased phosphorylation of and results in increased degradation of NFKBIA protein (PMID 23355332)
- SLC46A1 protein results in increased uptake of Heme (PMID 17156779)

Effects on cell and tissue processes:
- Heme analog results in increased cellular response to DNA damage stimulus, in Caco-2 Cells (PMID 32671443)
- Carnosine inhibits the reaction [[cupric chloride results in increased hemoglobin metabolic process] which results in increased oxidation of Heme], in Erythrocytes (PMID 32745495)
- [cupric chloride results in increased hemoglobin metabolic process] which results in increased oxidation of Heme, in Erythrocytes (PMID 32745495)
- [[Hydrogen Peroxide co-treated with Sodium Nitrite] promotes the reaction [APP protein modified form binds to Heme]] which results in increased peptidyl-tyrosine modification (PMID 25211009)
- [[[Hydrogen Peroxide co-treated with Sodium Nitrite] promotes the reaction [APP protein modified form binds to Heme]] which results in increased peptidyl-tyrosine modification] which results in decreased protein homooligomerization (PMID 25211009)
- [Hydrogen Peroxide promotes the reaction [APP protein modified form binds to Heme]] which results in increased peptidyl-tyrosine modification (PMID 25211009)
- [[Hydrogen Peroxide promotes the reaction [APP protein modified form binds to Heme]] which results in increased peptidyl-tyrosine modification] which results in decreased protein homooligomerization (PMID 25211009)
